# HNRNPDL
Organism: Homo sapiens
Identifier: O14979
Protein name: Heterogeneous nuclear ribonucleoprotein D-like

Regulation collected from pathway and interaction resources:
1. MYC (Myc proto-oncogene protein) induces transcription of HNRNPDL [DoRothEA-A, HTRI, HTRIdb, RegNetwork, TRED, DoRothEA confidence A; PMID 12695333]
2. Binding partners, no direction known: SNRPC [HINT, HuRI, IntAct; PMID 35271311, 32296183]

Intercellular roles and location: intracellular
NetPath pathways: Epidermal growth factor receptor (EGFR)